Degradation of Superoxides (SMP0000468, PW000020)

Organism: Homo sapiens
Category: Metabolite Pathway / Metabolic

Description
Reactive oxygen species (ROS) are formed by the normal metabolic process of oxygen. Examples are superoxide, oxygen ions and peroxides and can be of either organic or inorganic origin. ROS are highly reactive due to unpaired valence shell electrons, and can cause serious damage to cells and cell organelles. The environment also may cause ROS to form, from sources such as drought, air pollutants, UV light, cold temperatures, and external chemicals. An organic example of ROS being formed is during the beta oxidation of fatty acids, or photorespiration in photosynthetic organisms. Aerobic organisms who produce energy through the electron transport chain in mitochondria produce ROS as a byproduct. ROS damage commmonly includes DNA damage, lipid peroxidation, oxidation of amino acids in proteins, and oxidatively inactivating enzymes by oxidation of cofactors. Most aerobic organisms have adapted to this dangerous condition of life, and have a system of enzymes and scavenging free radicals. Enzymes such as are essential for defense against ROS, and include superoxide dismutases (SODs) and hydroperoxidase (CAT). Superoxide dismutases are the primary method of disposal of ROS, and convert superoxide radicals to hydrogen peroxide and water. Catalase attacks the hydrogen peroxide produced by SODs, and converts it into oxygen and water. In skin cells, 5,6 dihydroxyindole-2-carboxylic acid oxidase in the melanosome membranes breaks down hydrogen peroxide into water and oxygen.

Proteins
Extracellular superoxide dismutase [Cu-Zn] (SOD3, P08294); Superoxide dismutase [Cu-Zn] (SOD1, P00441); Catalase (CAT, P04040); 5,6-dihydroxyindole-2-carboxylic acid oxidase (TYRP1, P17643); Superoxide dismutase [Mn], mitochondrial (SOD2, P04179)

Metabolites
Hydrogen Ion; Hydrogen peroxide; Oxygen; Superoxide; Water

Steps
1. Transport: Hydrogen peroxide [Extracellular Space] => Hydrogen peroxide
2. 2 Hydrogen peroxide [Melanosome Membrane] => 2 Water [Melanosome Membrane] + Oxygen [Peroxisome]; catalysed by 5,6-dihydroxyindole-2-carboxylic acid oxidase (TYRP1) in Melanosome Membrane, Catalase (CAT) in Peroxisome; EC 1.11.1.6
3. 2 Superoxide [Mitochondrial Matrix] + 2 Hydrogen Ion [Cytoplasm] => Oxygen [Cytoplasm] + Hydrogen peroxide [Mitochondrial Matrix]; catalysed by Extracellular superoxide dismutase [Cu-Zn] (SOD3) in Extracellular Space, Superoxide dismutase [Cu-Zn] (SOD1) in Cytoplasm, Superoxide dismutase [Mn], mitochondrial (SOD2) in Mitochondrial Matrix; EC 1.15.1.1

References
PMID 4943714, PMID 7959763, PMID 3476950, PMID 15489334, PMID 24140062, PMID 6577438, PMID 3160582, PMID 21268071, PMID 2462451, PMID 3684581, PMID 3755525, PMID 3755526, PMID 11728823, PMID 8530077, PMID 22556244, PMID 16704458